Category: Hematopoietic cell lines
Organism: Homo sapiens
Source: UniProt tissue, tissue

Members (6):
- ATRAID, CBLB, DLX1, EFNA4, LPXN, TMEM9